Pathway figure: ROS-triggered endothelial cell death mechanisms: Focus on pyroptosis, parthanatos, and ferroptosis
Paper: ROS-triggered endothelial cell death mechanisms: Focus on pyroptosis, parthanatos, and ferroptosis. Dongdong Zheng, et al. Front Immunol. 2022;13:1039241. PMC9663996, F5
Candidate Homo sapiens genes, from OCR of the figure and alias matching: HMGB1, NLRP3, IL1B, GSDMD, MYD88
Candidate Mus musculus genes, from OCR of the figure and alias matching: Hmgb1, Nlrp3, Gsdmd, Myd88

Caption: Pyroptosis pathway. Depending on whether pyroptosis requires caspase-1 activation, it can be divided into the classical and non-classical inflammasome pathways. ASC, apoptosis-associated speck-like protein, ER endoplasmic reticulum, GSDMD Gasdermin D, HMGB1 high mobility group box 1, IL-1β interleukin-1β, IL -18 interleukin- 18, MyD88 myeloid differentiation primary response gene 88, NLRP3 NLR-family pyrin domain-containing protein 3NF-κB nuclear factor kappa B, NLRP3 NLR-family pyrin domain-containing protein 3, ox-LDL oxidized low density lipoprotein, ROS reactive oxygen species, TLR Toll-like receptors.
